MNXR206875: reaction in the MetaNetX namespace

Reaction: diglyceride (MNXM1560580) + Sm (D18:1/15:0), Sphingomyelin (MNXM1560747) = N-acylsphingosine (MNXM1563937) + Phosphatidylcholine (MNXM1564056)
Not balanced or not checked.
Compounds:
- diglyceride (MNXM1560580; vmhM:dag_hs), C47H68O5, charge 0, SMILES CCC=CCC=CCC=CCC=CCC=CCC=CCCC(=O)OCC(CO)OC(=O)CCC=CCC=CCC=CCC=CCC=CCC=CCC
- Sm (D18:1/15:0), Sphingomyelin (MNXM1560747; vmhM:sphmyln18115_hs), C38H78N2O6P, charge 1, SMILES CCCCCCCCCCCCCC=CC(O)C(COP(=O)(O)OCC[N+](C)(C)C)N=C(O)CCCCCCCCCCCCCC
- N-acylsphingosine (MNXM1563937; vmhM:crm_hs), C19H36NO3*, charge 0, SMILES [*]C(=O)N[C@@H](CO)[C@H](O)/C=C/CCCCCCCCCCCCC
- Phosphatidylcholine (MNXM1564056; vmhM:pchol_hs), C10H18NO8P*2, charge 0, SMILES [*]C(=O)OCC(COP(=O)([O-])OCC[N+](C)(C)C)OC([*])=O

The same reaction in each source database:
- VMH SMS2: Phosphatidylcholine + N-acylsphingosine => diglyceride + Sm (D18:1/15:0), Sphingomyelin
